Irx3: innate immunity interactions
Curated in InnateDB. Organism: Mus musculus.

- Irx3 interacts with Irf8 (physical association; Irx3 dna). chromatin immunoprecipitation array, macrophage, ascites, PMID 21731497